# P-type Na+/K+ transporter
KEGG ortholog K01536
Symbol: ENA
EC: 7.2.2.3, 7.2.2.-

Functional classification
* KEGG Orthology (KO) > Not Included in Pathway or Brite > Unclassified: metabolism > Enzymes with EC numbers
* Enzymes > 7. Translocases > 7.2  Catalysing the translocation of inorganic cations > 7.2.2  Linked to the hydrolysis of a nucleoside triphosphate > 7.2.2.3  P-type Na+ transporter

Genes in model organisms
* Saccharomyces cerevisiae (budding yeast): ENA5, ENA2, ENA1
* Schizosaccharomyces pombe (fission yeast): cta3

Cross-references
* COG: COG0474
* GO: 0008554 0008556
* TC: 3.A.3.9

References
* Wieland J et al. The PMR2 gene cluster encodes functionally distinct isoforms of a putative Na+ pump in the yeast plasma membrane. EMBO J 14:3870-82 (1995) PMID:7664728
